Organism: Synechococcus sp. (strain WH7803)

Member: Anhydro-N-acetylmuramic acid kinase, gene anmK (SynWH7803_2180), UniProt A5GNU1, EC 2.7.1.170
  1,6-anhydro-N-acetyl-beta-muramate + ATP + H2O = N-acetyl-D-muramate 6-phosphate + ADP + H(+) [RHEA:24952]
  Function: Catalyzes the specific phosphorylation of 1,6-anhydro-N-acetylmuramic acid (anhMurNAc) with the simultaneous cleavage of the 1,6-anhydro ring, generating MurNAc-6-P. Is required for the utilization of anhMurNAc either imported from the medium or derived from its own cell wall murein, and thus plays a role in cell wall recycling.
  Evidence for the pathway: by sequence model

Pathway: peptidoglycan recycling (cell wall biogenesis) in Synechococcus sp. (strain WH7803).
